odc1 (ZFIN:ZDB-GENE-010816-1)
GO-CAM causal activity model. Organism: Danio rerio.

Annotated activities:
- odc1 acts causally upstream of or within eye photoreceptor cell development [PMID 15716491]